MNXR106361: orsellinate-depside hydrolase

Reaction: H(+) + 2 orsellinate = o-orsellinate depside + H2O
Mass and charge balanced.
EC numbers: 3.1.1.40 (orsellinate-depside hydrolase)

The same reaction in each source database:
- KEGG R00054 (orsellinate-depside hydrolase): Lecanoric acid + H2O <=> 2 Orsellinate
- MetaCyc ORSELLINATE-DEPSIDE-HYDROLASE-RXN: lecanorate + H2O => H+ + 2 orsellinate
- Rhea 19549: o-orsellinate depside + H2O = 2 orsellinate + H(+)
- ModelSEED rxn00041 (orsellinate-depside hydrolase; Orsellinate-depside hydrolase; R00054; lecanorate hydrolase): H2O + Lecanoric acid = H+ + 2 Orsellinate
